MNXR191211: (3S)-citryl-CoA oxaloacetate-lyase (acetyl-CoA-forming)

Reaction: acetyl-CoA (MNXM1104266) + oxaloacetate (MNXM46) = (3S)-citryl-CoA (MNXM1107835)
Mass and charge balanced.
Compounds:
- acetyl-CoA (MNXM1104266; chebi:57288), C23H34N7O17P3S, charge -4, SMILES CC(=O)SCCNC(=O)CCNC(=O)[C@H](O)C(C)(C)COP(=O)([O-])OP(=O)([O-])OC[C@H]1O[C@@H](N2C=NC3=C2N=CN=C3N)[C@H](O)[C@@H]1OP(=O)([O-])[O-]
- oxaloacetate (MNXM46; chebi:16452), C4H2O5, charge -2, SMILES O=C([O-])CC(=O)C(=O)[O-]
- (3S)-citryl-CoA (MNXM1107835; chebi:57321), C27H36N7O22P3S, charge -6, SMILES CC(C)(COP(=O)([O-])OP(=O)([O-])OC[C@H]1O[C@@H](N2C=NC3=C2N=CN=C3N)[C@H](O)[C@@H]1OP(=O)([O-])[O-])[C@@H](O)C(=O)NCCC(=O)NCCSC(=O)C[C@@](O)(CC(=O)[O-])C(=O)[O-]
EC numbers: 4.1.3.34 (citryl-CoA lyase)

The same reaction in each source database:
- MetaCyc RXN-7929: (3S)-citryl-CoA <=> oxaloacetate + acetyl-CoA
- Rhea 20812: (3S)-citryl-CoA = oxaloacetate + acetyl-CoA
- ModelSEED rxn00259 ((3S)-citryl-CoA oxaloacetate-lyase (acetyl-CoA-forming); (3S)-Citryl-CoA oxaloacetate-lyase; (3S)-citryl-CoA oxaloacetate-lyase; R00354; citryl-CoA lyase): (3S)-Citryl-CoA = Acetyl-CoA + Oxaloacetate
